Glyoxylate Metabolism in Escherichia coli W
Subsystem of iEC1364_W, a genome-scale metabolic model of Escherichia coli W. It holds 4 reactions and 4 genes.
The model file names no subsystems; reactions are grouped by the subsystem or pathway that their identifiers have in BiGG, VMH, KEGG or MetaCyc, so a group may be only a fragment of its pathway.

1. Glyoxalate carboligase (GLXCL), EC 4.1.1.47
   2 Glyoxylate + H+ => 2-Hydroxy-3-oxopropanoate + CO2  (cytosol)
   Genes: gcl [ECW_m0579]

2. Glycerate kinase (GLYCK), EC 2.7.1.31
   ATP + (R)-Glycerate => 3-Phospho-D-glycerate + ADP + H+  (cytosol)
   Genes: glxK [ECW_m0585]

3. Glycolate dehydrogenase (NAD) (GLYCLTDx), EC 1.1.1.79, 1.1.1.26, 1.1.1.29
   Glyoxylate + H+ + NADH => Glycolate + NAD+  (cytosol)
   Genes: ghrB [ECW_m3825] or ghrA [ECW_m1141]

4. Glycolate dehydrogenase (NADP) (GLYCLTDy), EC 1.1.1.79
   Glyoxylate + H+ + NADPH => Glycolate + NADP+  (cytosol)
   Genes: ghrA [ECW_m1141] or ghrB [ECW_m3825]

Genes: gcl, glxK, ghrB, ghrA